triasulfuron
Caenorhabditis elegans, Comparative Toxicogenomics Database, MeSH C094039

Effects on cell and tissue processes:
- triasulfuron affects meiotic chromosome separation (PMID 30763314)
